ENTR1
Type: protein
Organism: Homo sapiens
Identifier: Q96C92
Protein name: Endosome-associated-trafficking regulator 1

Curated causal relations that act on it:
1. SMURF1 (E3 ubiquitin-protein ligase SMURF1) acts, with unknown effect, on ENTR1 by ubiquitination.
  Evidence (PMID 20804422; in vitro): Recombinant proteins were used to profile substrate ubiquitination by the Smurf1 ubiquitin ligase on a global scale using protein microarrays. T Proteins ubiquitinated on the protein microarray were confirmed as potential substrates of the Smurf1 activity using an off chip in vitro ubiquitination assay.